EC 6.2.2.2: oxazoline synthase (BRENDA)
MetaCyc pathways: microcin B17 biosynthesis; patellamide A and C biosynthesis

Protein:
- Bacillus sp. Al Hakam [Melby 2012]
- mcaD (A8Y998); Microcystis aeruginosa, Microcystis aeruginosa NIES-298 [Ge 2019]
- patD (Q52QI6); Prochloron didemni [McIntosh 2010a, McIntosh 2010b]
- truD (B2KYG8); uncultured Prochloron sp. 06037A [Koehnke 2013, McIntosh 2010a, Gu 2018]

Natural substrates and products:
- BalhD thiazole/oxazole synthetase modifies substrate BalhA1 in a unique C- to N-terminal overall direction. The enzyme shows a modest bias for glycine at the preceding (-1) position and a remarkable flexibility in the following (+1) position, even allowing for the incorporation of charged amino acids and bisheterocyclization; Bacillus sp. Al Hakam [Melby 2012]
- ATP + [BalhA1]-(L-amino acyl-L-cysteine) -> ADP + phosphate + [BalhA1]-(1S,4R)-2-(C-substituted-aminomethyl)-4-acyl-2-thiazoline; Bacillus sp. Al Hakam [Melby 2012]
- ATP + [TruE2]-(L-amino acyl-L-cysteine) -> ADP + phosphate + [TruE2]-(1S,4R)-2-(C-substituted-aminomethyl)-4-acyl-2-thiazoline; Prochloron didemni [McIntosh 2010b]
- ATP + [TruE2]-(L-amino acyl-L-threonine) -> ADP + phosphate + [TruE2]-(S,S)-2-(C-substituted-aminomethyl)-4-acyl-5-methyl-2-oxazoline; Prochloron didemni [McIntosh 2010b]

Substrates and products:
- TruD is an adenylase, not a kinase. TruD operates in strict order with the terminal cysteine in the core peptide reacting first, the next most C-terminal cysteine then reacts, and so on; uncultured Prochloron sp. 06037A [Koehnke 2013]
- TruD is distributive and stochastic, with no preferred modification order. Under reductive conditions, TruD reacts with the cleaved peptide fragments and heterocyclizes them to completion. Without the addition of reducing agents, the reaction is inhibited. Recognition sequence RSI is not absolutely required for TruD activity, but greatly accelerates the reaction; uncultured Prochloron sp. 06037A [Gu 2018]
- in the absence of peptide substrate, MicD is likely catalyzing solely ATP hydrolysis to ADP and then to AMP, while in the presence of substrate, ATP consumption is coupled to heterocyclization. Presence of ATP is required for catalysis. ATP analogue AMP-CPP supports catalysis, while AMP-PCP does not; Microcystis aeruginosa, Microcystis aeruginosa NIES-298 [Ge 2019]
- presence of ATP is absolutely required. During the course of the reaction, ATP is hydrolyzed to ADP; Prochloron didemni [McIntosh 2010a]
- the order of reaction for threonines is different from that of cysteines and depends in part on a leader peptide within the substrate; Microcystis aeruginosa, Microcystis aeruginosa NIES-298 [Ge 2019]
- the precursor peptide leaves the enzyme after the second heterocyclization and before the third heterocyclization; Prochloron didemni [McIntosh 2010a]
- ATP + [BalhA1 variant C40S]-(L-amino acyl-L-serine) -> ADP + phosphate + [BalhA1 variant C40S]-(S,S)-2-(Csubstituted-aminomethyl)-4-acyl-2-oxazoline; Bacillus sp. Al Hakam [Melby 2012]
- ATP + [BalhA1 variant C40T]-(L-amino acyl-L-threonine) -> ADP + phosphate + [BalhA1 variant C40T]-(S,S)-2-(C-substituted-aminomethyl)-4-acyl-5-methyl-2-oxazoline; Bacillus sp. Al Hakam [Melby 2012]
- ATP + [PatE2K]-(L-amino acyl-L-cysteine) -> ADP + phosphate + [PatE2K]-(1S,4R)-2-(C-substituted-aminomethyl)-4-acyl-2-thiazoline; Microcystis aeruginosa, Microcystis aeruginosa NIES-298 [Ge 2019]
- ATP + [PatE2K]-(L-amino acyl-L-threonine) -> ADP + phosphate + [PatE2K]-(S,S)-2-(C-substituted-aminomethyl)-4-acyl-5-methyl-2-oxazoline; Microcystis aeruginosa [Ge 2019]
- ATP + [PatEalpha]-(L-amino acyl-L-cysteine) -> ADP + phosphate + [PatEalpha]-(1S,4R)-2-(C-substituted-aminomethyl)-4-acyl-2-thiazoline; Prochloron didemni [McIntosh 2010b]
- ATP + [PatEalpha]-(L-amino acyl-L-threonine) -> ADP + phosphate + [PatEalpha]-(S,S)-2-(C-substituted-aminomethyl)-4-acyl-5-methyl-2-oxazoline; Prochloron didemni [McIntosh 2010b]
- ATP + [PatEDm]-(L-amino acyl-L-cysteine) -> ADP + phosphate + [PatEDm]-(1S,4R)-2-(C-substituted-aminomethyl)-4-acyl-2-thiazoline; Prochloron didemni [McIntosh 2010b]
- ATP + [PatEDm]-(L-amino acyl-L-threonine) -> ADP + phosphate + [PatEDm]-(S,S)-2-(C-substituted-aminomethyl)-4-acyl-5-methyl-2-oxazoline; Prochloron didemni [McIntosh 2010b]
- ATP + [TruE2]-(L-amino acyl-L-cysteine) -> ADP + phosphate + [TruE2]-(1S,4R)-2-(C-substituted-aminomethyl)-4-acyl-2-thiazoline; Microcystis aeruginosa, Microcystis aeruginosa NIES-298, Prochloron didemni, uncultured Prochloron sp. 06037A [Ge 2019, McIntosh 2010a]
- ATP + [TruE2]-(L-amino acyl-L-threonine) -> ADP + phosphate + [TruE2]-(S,S)-2-(C-substituted-aminomethyl)-4-acyl-5-methyl-2-oxazoline; Microcystis aeruginosa, Microcystis aeruginosa NIES-298, Prochloron didemni [Ge 2019, McIntosh 2010a]
- ATP + [TruE4]-(L-amino acyl-L-cysteine) -> ADP + phosphate + [TruE4]-(1S,4R)-2-(C-substituted-aminomethyl)-4-acyl-2-thiazoline; Prochloron didemni [McIntosh 2010a, McIntosh 2010b]
- ATP + [TruE]-(L-amino acyl-L-cysteine) -> ADP + phosphate + [TruE]-(1S,4R)-2-(C-substituted-aminomethyl)-4-acyl-2-thiazoline (natural substrate is TruE carrying precursor peptides for patellin 3 and patellin 2); uncultured Prochloron sp. 06037A [Gu 2018]
- ATP + a [PatE2]-(L-amino acyl-L-cysteine) -> AMP + diphosphate + a [PatE2]-(1S,4R)-2-(C-substituted-aminomethyl)-4-acyl-2-thiazoline (engineered PatE2 protein with single core peptide sequence ITACITFC); uncultured Prochloron sp. 06037A [Koehnke 2013]

Metals and ions:
- Mg2+ (minimum Mg2+ concentration that supports catalysis is 1 mM); Prochloron didemni [McIntosh 2010a]
- Zn2+ (binding stoichiometry of the enzyme-metal complex is about 1 mol of Zn per mol of enzyme); Prochloron didemni [McIntosh 2010a]

Activators (+):
- dithiothreitol (presence is absolutely required); Prochloron didemni [McIntosh 2010a]
- dithiothreitol (required for heterocyclization reaction); uncultured Prochloron sp. 06037A, Prochloron didemni [McIntosh 2010a]
- Mg2+ (required for heterocyclization reaction, minimum Mg2+ concentration that supports catalysis is 1 mM); uncultured Prochloron sp. 06037A, Prochloron didemni [McIntosh 2010a]
- Zn2+ (protein is strongly associated with Zn even after extensive dialysis, with roughly 1 mol of Zn per mol of enzyme); uncultured Prochloron sp. 06037A, Prochloron didemni [McIntosh 2010a]

Inhibitors (-):
- AEBSF (10 min, complete inhibition); uncultured Prochloron sp. 06037A [McIntosh 2010a]
- AEBSF (10 min, complete inhibition; complete inhibition at 10 mM); Prochloron didemni [McIntosh 2010a]
- PMSF (1 mM, strong inhibition); Prochloron didemni, uncultured Prochloron sp. 06037A [McIntosh 2010a]

KM:
- 0.001 mM for [TruE2]-(L-amino acyl-L-cysteine) (34°C, pH 8.0); uncultured Prochloron sp. 06037A [McIntosh 2010a]
- 0.3 mM for ATP (34°C, pH 8.0); uncultured Prochloron sp. 06037A [McIntosh 2010a]

kcat:
- 0.043 s-1 for ATP (34°C, pH 8.0); uncultured Prochloron sp. 06037A [McIntosh 2010a]

Function:
- physiological function (during biosynthesis, the leader sequence, which PatA cleaves, is required in cis for modification by PatD); Prochloron didemni [McIntosh 2010a]
- physiological function (in a kinase mechanism, the gamma-phosphate of ATP is transferred to the substrate to yield a phosphorylated intermediate common to all YcaO domains. In cyanobactin heterocyclases, this phosphorylated intermediate, in a proportion of turnovers, reacts with ADP to yield AMP and diphosphate); Microcystis aeruginosa [Ge 2019]
- physiological function (reaction mechanism, the gamma-phosphate of ATP is transferred in a kinase mechanism to the substrate to yield a phosphorylated intermediate common to all YcaO domain proteins. In cyanobactin heterocyclases, this phosphorylated intermediate, in a proportion of turnovers, reacts with ADP to yield AMP and diphosphate); Microcystis aeruginosa [Ge 2019]

Subunits:
- dimer (crystallization data); uncultured Prochloron sp. 06037A [Koehnke 2013]

Crystal structure:
- structure of TruD at 2.9 A resolution. TruD forms an extended, curved molecule that exists as a dimer; uncultured Prochloron sp. 06037A [Koehnke 2013]

Cloning:
- expression in Escherichia coli; uncultured Prochloron sp. 06037A, Prochloron didemni, Bacillus sp. Al Hakam [Koehnke 2013, McIntosh 2010a, Melby 2012]

Names used:
- adenylation/heterocyclization protein; Microcystis aeruginosa [Ge 2019]
- BalhC; Bacillus sp. Al Hakam [Melby 2012]
- balhD; Bacillus sp. Al Hakam [Melby 2012]
- MCAD; Microcystis aeruginosa [Ge 2019]
- micD; Microcystis aeruginosa [Ge 2019]
- PatD; Prochloron didemni [McIntosh 2010a, McIntosh 2010b]
- TruD; uncultured Prochloron sp. 06037A [Koehnke 2013, McIntosh 2010a]

References:
[Koehnke 2013] Koehnke, J.; Bent, A.F.; Zollman, D.; Smith, K.; Houssen, W.E.; Zhu, X.; Mann, G.; Lebl, T.; Scharff, R.; Shirran, S.; Botting, C.H.; Jaspars, M.; Schwarz-Linek, U.; Naismith, J.H. The cyanobactin heterocyclase enzyme a processive adenylase that operates with a defined order of reaction (2013), Angew. Chem. Int. Ed. Engl., 52, 13991-13996.
[Ge 2019] Ge, Y.; Czekster, C.M.; Miller, O.K.; Botting, C.H.; Schwarz-Linek, U.; Naismith, J.H. Insights into the mechanism of the cyanobactin heterocyclase enzyme (2019), Biochemistry, 58, 2125-2132 .
[McIntosh 2010a] McIntosh, J.A.; Schmidt, E.W. Marine molecular machines heterocyclization in cyanobactin biosynthesis (2010), ChemBioChem, 11, 1413-1421 .
[McIntosh 2010b] McIntosh, J.A.; Donia, M.S.; Schmidt, E.W. Insights into heterocyclization from two highly similar enzymes (2010), J. Am. Chem. Soc., 132, 4089-4091 .
[Melby 2012] Melby, J.O.; Dunbar, K.L.; Trinh, N.Q.; Mitchell, D.A. Selectivity, directionality, and promiscuity in peptide processing from a Bacillus sp. Al Hakam cyclodehydratase (2012), J. Am. Chem. Soc., 134, 5309-5316 .
[Gu 2018] Gu, W.; Sardar, D.; Pierce, E.; Schmidt, E.W. Roads to Rome role of multiple cassettes in cyanobactin RiPP biosynthesis (2018), J. Am. Chem. Soc., 140, 16213-16221 .